Pathway figure: The sketch of RAGE-NADPH-JNK pathway
Paper: Advanced glycation endproducts induce apoptosis of endothelial progenitor cells by activating receptor RAGE and NADPH oxidase/JNK signaling axis. Jianfei Chen, et al. Am J Transl Res. 2016;8(5):2169-2178. PMC4891429, Figure 6
Candidate Homo sapiens genes, from OCR of the figure and alias matching: MAPK9, MAPK8, AGER, MAPK10

Caption: The sketch of RAGE-NADPH-JNK pathway. AGEs-RAGE interaction induced NADPH oxidase/Rac1 activation and increased oxidative stress, resulted in the activation of the JNK pathway and ultimately led to EPCs apoptosis and dysfunction.
